Cs (MGI:MGI:88529)
Organism: Mus musculus
Type: Gene Ontology causal activity model

Annotated activities:
- Cs has acyltransferase activity, acyl groups converted into alkyl on transfer [PMID 18729827]
- Cs has citrate synthase activity [PMID 15809022]
Other statements:
- Cs (located in mitochondrial matrix) [PMID 25378300]
- Cs (located in mitochondrion (part of brain)) [PMID 14651853]
- Cs (located in mitochondrion (part of heart)) [PMID 14651853]
- Cs (located in mitochondrion (part of liver)) [PMID 14651853]
- Cs (located in mitochondrion (part of metanephros)) [PMID 14651853]
- Cs (located in mitochondrion) [PMID 15809022]